Reactions and enzymes of one metabolic pathway
1. S-adenosyl-L-methionine + beta-alanine = H+ + N-methyl-beta-alanine + S-adenosyl-L-homocysteine
   enzyme: amine N-methyltransferase (EC 2.1.1.49) [Homo sapiens INMT; Mus musculus Inmt]
   note: natural substrates
   ids: MetaCyc RXN-6461
2. S-adenosyl-L-methionine + N-methyl-beta-alanine = H+ + N,N-dimethyl-beta-alanine + S-adenosyl-L-homocysteine
   enzyme:  (EC 2.1.1)
   note: natural substrates
   ids: MetaCyc RXN-6462
3. S-adenosyl-L-methionine + N,N-dimethyl-beta-alanine = H+ + beta-alanine betaine + S-adenosyl-L-homocysteine
   enzyme:  (EC 2.1.1)
   note: natural substrates
   ids: MetaCyc RXN-6464
Gene names in square brackets are Swiss-Prot proteins with that EC number.

Pathway: beta-alanine betaine biosynthesis (MetaCyc pathway; reactions matched in BKMS-react)